Reaction: H2O + Oleuropein <-> D-Glucose + Oleuropein aglycone (SABIO-RK)

Olea europaea: oleuropein beta-glucosidase (EC 3.2.1.206), GLU (Q8GVD0). Source: The C-Domain of Oleuropein β-Glucosidase Assists in Protein Folding and Sequesters the Enzyme in Nucleus (PMID 28483880).
  - Oleuropein + H2O => Oleuropein aglycone + D-Glucose; rate law Michaelis-Menten; recombinant; 37 °C; concentration(Oleuropein) 1e-05 to 0.0045 M, Km(Oleuropein) 0.00248 M